YBR062C (SGD:S000000266)
Organism: Saccharomyces cerevisiae S288C
Type: Gene Ontology causal activity model

Annotated activities:
- YBR062C acts causally upstream of or within IRES-dependent translational initiation of linear mRNA (part of cellular response to metal ion; primary input URE2) [PMID 41801246]
- YBR062C has zinc ion binding [PMID 30358795]
Other statements:
- YBR062C has no recorded location [GO_REF:0000015]